MNXR163288: reaction in the MetaNetX namespace

Reaction: D-xylose (MNXM169454) [side 1] = D-xylulose 5-phosphate (MNXM186) [side 2]
Not balanced or not checked. Transport between compartments.
Compounds:
- D-xylose (MNXM169454; chebi:53455), C5H10O5, charge 0, SMILES OC1OC[C@@H](O)[C@H](O)[C@H]1O
- D-xylulose 5-phosphate (MNXM186; chebi:57737), C5H9O8P, charge -2, SMILES O=C(CO)[C@@H](O)[C@H](O)COP(=O)([O-])[O-]

The same reaction in each source database:
- BiGG XYLpts: D-Xylulose 5-phosphate [cytosol] = D-Xylose [extracellular]
